Causal activity model. Organism: Danio rerio.

1. activity of lepr [PMID 35188286]
   part of: leptin-mediated signaling pathway [PMID 35188286]
2. leptin-mediated signaling pathway
   regulates step 3 (canonical Wnt signaling pathway) [PMID 35188286]
3. canonical Wnt signaling pathway
   regulates glucose homeostasis [PMID 35188286]

Gene products: lepr

Model: regulation of glucose homeostasis enabled by lepr Drer